Organism: Homo sapiens
Category: Metabolite Pathway / Drug Action

Summary
Alendronate (also known as alendronic acid) is a type of bisphosphonate medication with nitrogen that can inhibit FPP synthase, which can block the pathway that produce geranyl-PP and farnesyl pyrophosphate. Geranyl-PP and farnesyl pyrophosphate are the compounds that are required for small GTPase signalling proteins undergo post-translational farnesylation and geranylgeranylation. Therefore, lack the formation of geranyl-PP and farnesyl pyrophosphate can prevent osteoclast activity, which lead to prevention of reduced bone resorption and turnover.

Proteins
Squalene monooxygenase (SQLE, Q14534); Lysosomal acid lipase/cholesteryl ester hydrolase (LIPA, P38571); Sterol O-acyltransferase 1 (SOAT1, P35610); Acetyl-CoA acetyltransferase, cytosolic (ACAT2, Q9BWD1); Lanosterol 14-alpha demethylase (CYP51A1, Q16850); Sterol-4-alpha-carboxylate 3-dehydrogenase, decarboxylating (NSDHL, Q15738); Squalene synthase (FDFT1, P37268); Methylsterol monooxygenase 1 (MSMO1, Q15800); Delta(14)-sterol reductase (TM7SF2, O76062); Lathosterol oxidase (SC5D, O75845); Lanosterol synthase (LSS, P48449); 3-keto-steroid reductase (HSD17B7, P56937); Farnesyl pyrophosphate synthase (FDPS, P14324); Geranylgeranyl pyrophosphate synthase (GGPS1, O95749); Mevalonate kinase (MVK, Q03426); Isopentenyl-diphosphate Delta-isomerase 1 (IDI1, Q13907); 3-beta-hydroxysteroid-Delta(8),Delta(7)-isomerase (EBP, Q15125); Delta(24)-sterol reductase (DHCR24, Q15392); Phosphomevalonate kinase (PMVK, Q15126); Diphosphomevalonate decarboxylase (MVD, P53602); 3-hydroxy-3-methylglutaryl-coenzyme A reductase (HMGCR, P04035)

Metabolites
(S)-2,3-Epoxysqualene; (S)-5-Diphosphomevalonic acid; 24,25-Dihydrolanosterol; 3-Hydroxy-3-methylglutaryl-CoA; 3-Keto-4-methylzymosterol; 4,4-Dimethyl-5a-cholesta-8,24-dien-3-b-ol; 4,4-Dimethyl-5a-cholesta-8-en-3b-ol; 4,4-Dimethylcholesta-8,14,24-trienol; 4a-Methylzymosterol; 4a-Methylzymosterol-4-carboxylic acid; 5a-Cholest-8-en-3b-ol; 5a-Cholesta-7,24-dien-3b-ol; 7-Dehydrocholesterol; 7-Dehydrodesmosterol; 8-Dehydrocholesterol; Acetoacetyl-CoA; Acetyl-CoA; Adenosine diphosphate; Adenosine triphosphate; Alendronic acid; Carbon dioxide; Cholesterol; Cholesterol Ester; Coenzyme A; Desmosterol; Dimethylallylpyrophosphate; Farnesyl pyrophosphate; Fatty acid; Formic acid; Geranyl-PP; Isopentenyl pyrophosphate; Lanosterol; Lathosterol; Mevalonic acid; Mevalonic acid-5P; NADP; NADPH; Oxygen; Phosphate; Pyrophosphate; Squalene; Vitamin D3; Water; Zymosterol intermediate 2

Steps
1. 2 Acetyl-CoA <=> Acetoacetyl-CoA + Coenzyme A; catalyst: Acetyl-CoA acetyltransferase, cytosolic (ACAT2); EC 2.3.1.9; in Cytoplasm
2. Water + Acetoacetyl-CoA + Acetyl-CoA => 3-Hydroxy-3-methylglutaryl-CoA + Coenzyme A; in Cytoplasm
3. 3-Hydroxy-3-methylglutaryl-CoA + NADPH => NADP + Mevalonic acid + Coenzyme A; catalyst: 3-hydroxy-3-methylglutaryl-coenzyme A reductase (HMGCR); EC 1.1.1.34; in Endoplasmic Reticulum
4. Adenosine triphosphate + Mevalonic acid => Mevalonic acid-5P + Adenosine diphosphate; catalyst: Mevalonate kinase (MVK); EC 2.7.1.36; in Cytoplasm
5. Adenosine triphosphate + Mevalonic acid-5P => (S)-5-Diphosphomevalonic acid + Adenosine diphosphate; catalyst: Phosphomevalonate kinase (PMVK); EC 2.7.4.2; in Peroxisome
6. Adenosine triphosphate + (S)-5-Diphosphomevalonic acid => Carbon dioxide + Isopentenyl pyrophosphate + Adenosine diphosphate + Phosphate; catalyst: Diphosphomevalonate decarboxylase (MVD); EC 4.1.1.33; in Cytoplasm
7. Isopentenyl pyrophosphate <=> Dimethylallylpyrophosphate; catalyst: Isopentenyl-diphosphate Delta-isomerase 1 (IDI1); EC 5.3.3.2; in Peroxisome
8. Dimethylallylpyrophosphate + Isopentenyl pyrophosphate => Geranyl-PP + Pyrophosphate; catalyst: Farnesyl pyrophosphate synthase (FDPS), Geranylgeranyl pyrophosphate synthase (GGPS1); in Cytoplasm
9. Isopentenyl pyrophosphate + Geranyl-PP => Farnesyl pyrophosphate + Pyrophosphate; catalyst: Geranylgeranyl pyrophosphate synthase (GGPS1), Farnesyl pyrophosphate synthase (FDPS); in Cytoplasm
10. 2 Farnesyl pyrophosphate + NADPH => Squalene + 2 Pyrophosphate + NADP; catalyst: Squalene synthase (FDFT1); EC 2.5.1.21; in Endoplasmic Reticulum Membrane
11. Oxygen + Squalene + NADPH => Water + (S)-2,3-Epoxysqualene + NADP; catalyst: Squalene monooxygenase (SQLE); EC 1.14.13.132; in Endoplasmic Reticulum Membrane
12. (S)-2,3-Epoxysqualene => Lanosterol; catalyst: Lanosterol synthase (LSS); EC 5.4.99.7; in Cytoplasm
13. Lanosterol + NADPH <=> 24,25-Dihydrolanosterol + NADP; catalyst: Delta(24)-sterol reductase (DHCR24); EC 1.3.1.72; in Endoplasmic Reticulum Membrane
14. Lanosterol + 3 Oxygen + 3 NADPH => 4 Water + Formic acid + 4,4-Dimethylcholesta-8,14,24-trienol + 3 NADP; catalyst: Lanosterol 14-alpha demethylase (CYP51A1); EC 1.14.13.70; in Endoplasmic Reticulum Membrane
15. NADPH + 4,4-Dimethylcholesta-8,14,24-trienol => 4,4-Dimethyl-5a-cholesta-8,24-dien-3-b-ol + NADP; catalyst: Delta(14)-sterol reductase (TM7SF2); EC 1.3.1.70; in Endoplasmic Reticulum Membrane
16. 4,4-Dimethyl-5a-cholesta-8,24-dien-3-b-ol + 3 Oxygen + 3 NADPH => 4 Water + 4a-Methylzymosterol-4-carboxylic acid + 3 NADP; catalyst: Methylsterol monooxygenase 1 (MSMO1); EC 1.14.13.72; in Endoplasmic Reticulum Membrane
17. 4a-Methylzymosterol-4-carboxylic acid + NADP => Carbon dioxide + NADPH + 3-Keto-4-methylzymosterol; catalyst: Sterol-4-alpha-carboxylate 3-dehydrogenase, decarboxylating (NSDHL); EC 1.1.1.170; in Endoplasmic Reticulum Membrane
18. NADPH + 3-Keto-4-methylzymosterol => 4a-Methylzymosterol + NADP; catalyst: 3-keto-steroid reductase (HSD17B7); in Endoplasmic Reticulum Membrane
19. 4a-Methylzymosterol => Zymosterol intermediate 2; spontaneous; in Cytoplasm
20. Zymosterol intermediate 2 + NADPH => 5a-Cholest-8-en-3b-ol + NADP; catalyst: Delta(24)-sterol reductase (DHCR24); EC 1.3.1.72; in Endoplasmic Reticulum Membrane
21. Zymosterol intermediate 2 => 5a-Cholesta-7,24-dien-3b-ol; catalyst: 3-beta-hydroxysteroid-Delta(8),Delta(7)-isomerase (EBP); EC 5.3.3.5; in Endoplasmic Reticulum Membrane
22. 5a-Cholesta-7,24-dien-3b-ol + NADPH <=> Lathosterol + NADP; catalyst: Delta(24)-sterol reductase (DHCR24); EC 1.3.1.72; in Endoplasmic Reticulum Membrane
23. Oxygen + Lathosterol + NADPH <=> 2 Water + 7-Dehydrocholesterol + NADP; catalyst: Lathosterol oxidase (SC5D); EC 1.14.21.6; in Endoplasmic Reticulum Membrane
24. 7-Dehydrocholesterol => Vitamin D3; spontaneous; in Cytoplasm
25. 7-Dehydrocholesterol => 8-Dehydrocholesterol; spontaneous; in Cytoplasm
26. NADPH + 7-Dehydrocholesterol => Cholesterol + NADP; catalyst: 3-beta-hydroxysteroid-Delta(8),Delta(7)-isomerase (EBP); EC 5.3.3.5; in Endoplasmic Reticulum Membrane
27. Cholesterol + Fatty acid => Water + Cholesterol Ester; catalyst: Sterol O-acyltransferase 1 (SOAT1) in Peroxisome, Lysosomal acid lipase/cholesteryl ester hydrolase (LIPA); EC 3.1.1.13; in Lysosome
28. Lathosterol => 5a-Cholest-8-en-3b-ol; catalyst: 3-beta-hydroxysteroid-Delta(8),Delta(7)-isomerase (EBP); EC 5.3.3.5; in Endoplasmic Reticulum Membrane
29. 5a-Cholesta-7,24-dien-3b-ol => 7-Dehydrodesmosterol; in Cytoplasm
30. 7-Dehydrodesmosterol + NADPH <=> 7-Dehydrocholesterol + NADP; catalyst: Delta(24)-sterol reductase (DHCR24); EC 1.3.1.72; in Endoplasmic Reticulum Membrane
31. 7-Dehydrodesmosterol => Desmosterol; in Cytoplasm
32. Desmosterol + NADPH <=> Cholesterol + NADP; catalyst: Delta(24)-sterol reductase (DHCR24); EC 1.3.1.72; in Endoplasmic Reticulum Membrane
33. 4,4-Dimethyl-5a-cholesta-8,24-dien-3-b-ol + NADPH => 4,4-Dimethyl-5a-cholesta-8-en-3b-ol + NADP; catalyst: Delta(24)-sterol reductase (DHCR24); EC 1.3.1.72; in Endoplasmic Reticulum Membrane

Regulation
Alendronic acid inhibits (-) Farnesyl pyrophosphate synthase (FDPS)

Linked pathways
Butyrate Metabolism (SMP0000073) via Acetoacetyl-CoA; Valine, Leucine, and Isoleucine Degradation (SMP0000032) via Acetyl-CoA; Bile Acid Biosynthesis (SMP0000035) via Cholesterol; Fatty Acid Metabolism (SMP0000051) via Acetyl-CoA; Tryptophan Metabolism (SMP0000063) via Acetyl-CoA; Pyruvate Metabolism (SMP0000060) via Acetoacetyl-CoA, Acetyl-CoA; Steroidogenesis (SMP0000130) via Cholesterol

References
PMID 12590887, PMID 1968462, PMID 7584026, PMID 14702039, PMID 7911016, PMID 14574404, PMID 1358203, PMID 7913309, PMID 11313768

Pathway: Alendronate Action Pathway (SMP0000095, PW000137)